EC 3.2.1.75: glucan endo-1,6-beta-glucosidase

Other names: beta-1,6-glucanase; endo-1,6-beta-D-glucanase; endo-1,6-beta-glucanase
Class: Hydrolases (EC 3.-.-.-) > Glycosylases (EC 3.2.-.-) > Glycosidases, i.e. enzymes hydrolyzing O- and S-glycosyl compounds (EC 3.2.1.-)
Reaction catalysed:
- Random hydrolysis of (1->6)-linkages in (1->6)-beta-D-glucans
Comments:
- Acts on lutean, pustulan and 1,6-oligo-beta-D-glucosides.

Swiss-Prot proteins (14 in 11 organisms):
- Acremonium sp: P82288
- Aspergillus fischeri (strain ATCC 1020 / DSM 3700 / CBS 544.65 / FGSC A1164 / JCM 1740 / NRRL 181 / WB 181) (Neosartorya fischeri): exgB (A1DGM6)
- Aspergillus flavus (strain ATCC 200026 / FGSC A1120 / IAM 13836 / NRRL 3357 / JCM 12722 / SRRC 167): exgB (B8NBJ4)
- Aspergillus fumigatus (strain ATCC MYA-4609 / CBS 101355 / FGSC A1100 / Af293) (Neosartorya fumigata): exgB (Q4X1N4), neg1 (Q4WBR2)
- Aspergillus fumigatus (strain CBS 144.89 / FGSC A1163 / CEA10) (Neosartorya fumigata): exgB (B0XRX9)
- Aspergillus nidulans (strain FGSC A4 / ATCC 38163 / CBS 112.46 / NRRL 194 / M139) (Emericella nidulans): exgB (Q5B6Q3)
- Aspergillus oryzae (strain ATCC 42149 / RIB 40) (Yellow koji mold): exgB (Q2TZQ9)
- Aspergillus terreus (strain NIH 2624 / FGSC A1156): exgB (Q0C8Z0)
- Neurospora crassa (strain ATCC 24698 / 74-OR23-1A / CBS 708.71 / DSM 1257 / FGSC 987): neg-1 (Q7M4T0)
- Schizosaccharomyces pombe (strain 972 / ATCC 24843) (Fission yeast): exg1 (Q9URU6), exg2 (Q10444), exg3 (O74799)
- Trichoderma harzianum (Hypocrea lixii): Q8J0I9
